# hsa-miR-27b-5p

Organism: Homo sapiens
Source: DIANA-TarBase

Experimentally supported targets (96):
- AHI1 (Abelson helper integration site 1)
- AHNAK (AHNAK nucleoprotein)
- ARHGAP30 (Rho GTPase activating protein 30)
- ARID5B (AT-rich interaction domain 5B)
- ASPH (aspartate beta-hydroxylase)
- BMPR2 (bone morphogenetic protein receptor type 2)
- BRD2 (bromodomain containing 2)
- C21orf91 (chromosome 21 open reading frame 91)
- CAND1 (cullin associated and neddylation dissociated 1)
- CBX6 (chromobox 6)
- CCIN (calicin)
- CD59 (CD59 molecule (CD59 blood group))
- CHAMP1 (chromosome alignment maintaining phosphoprotein 1)
- CLIP2 (CAP-Gly domain containing linker protein 2)
- CNOT6 (CCR4-NOT transcription complex subunit 6)
- CRYZ (crystallin zeta)
- CSNK2A2 (casein kinase 2 alpha 2)
- CTTNBP2NL (CTTNBP2 N-terminal like)
- DDX17 (DEAD-box helicase 17)
- DOT1L (DOT1 like histone lysine methyltransferase)
- EIF2AK1 (eukaryotic translation initiation factor 2 alpha kinase 1)
- EPG5 (ectopic P-granules 5 autophagy tethering factor)
- ETS1 (ETS proto-oncogene 1, transcription factor)
- FAM199X (family with sequence similarity 199, X-linked)
- FBXO11 (F-box protein 11)
- FOXN2 (forkhead box N2)
- GNPDA1 (glucosamine-6-phosphate deaminase 1)
- GRPEL2 (GrpE like 2, mitochondrial)
- GTF2E2 (general transcription factor IIE subunit 2)
- HERC4 (HECT and RLD domain containing E3 ubiquitin protein ligase 4)
- HIPK2 (homeodomain interacting protein kinase 2)
- HSPA14 (heat shock protein family A (Hsp70) member 14)
- HUWE1 (HECT, UBA and WWE domain containing E3 ubiquitin protein ligase 1)
- INSM1 (INSM transcriptional repressor 1)
- KDM4B (lysine demethylase 4B)
- KHNYN (KH and NYN domain containing)
- KIAA0040 (KIAA0040)
- KIAA0753 (KIAA0753)
- KIF5A (kinesin family member 5A)
- KMT2A (lysine methyltransferase 2A)
- LOX (lysyl oxidase)
- LPXN (leupaxin)
- LRP1 (LDL receptor related protein 1)
- LRRC8D (leucine rich repeat containing 8 VRAC subunit D)
- MAP1B (microtubule associated protein 1B)
- MBTPS1 (membrane bound transcription factor peptidase, site 1)
- MED23 (mediator complex subunit 23)
- MRPL10 (mitochondrial ribosomal protein L10)
- MTRNR2L12 (MT-RNR2 like 12 (pseudogene))
- MYO10 (myosin X)
- MYO1B (myosin IB)
- NFE2L2 (NFE2 like bZIP transcription factor 2)
- NR1D2 (nuclear receptor subfamily 1 group D member 2)
- ORAI2 (ORAI calcium release-activated calcium modulator 2)
- OTUD4 (OTU deubiquitinase 4)
- OVOL2 (ovo like zinc finger 2)
- PARP1 (poly(ADP-ribose) polymerase 1)
- PDCD11 (programmed cell death 11)
- PDZD8 (PDZ domain containing 8)
- PHF12 (PHD finger protein 12)
- PIP4K2B (phosphatidylinositol-5-phosphate 4-kinase type 2 beta)
- PIP5K1C (phosphatidylinositol-4-phosphate 5-kinase type 1 gamma)
- POLR2B (RNA polymerase II subunit B)
- POMP (proteasome maturation protein)
- PPP2R1B (protein phosphatase 2 scaffold subunit Abeta)
- PPP2R2A (protein phosphatase 2 regulatory subunit Balpha)
- PREX1 (phosphatidylinositol-3,4,5-trisphosphate dependent Rac exchange factor 1)
- PTPRF (protein tyrosine phosphatase receptor type F)
- RAB11B (RAB11B, member RAS oncogene family)
- RAB11FIP2 (RAB11 family interacting protein 2)
- RAB22A (RAB22A, member RAS oncogene family)
- RAP1GDS1 (Rap1 GTPase-GDP dissociation stimulator 1)
- RASSF8 (Ras association domain family member 8)
- RCSD1 (RCSD domain containing 1)
- RMC1 (regulator of MON1-CCZ1)
- ROGDI (rogdi atypical leucine zipper)
- SAMD9 (sterile alpha motif domain containing 9)
- SEPTIN10 (septin 10)
- SIX4 (SIX homeobox 4)
- SLC22A23 (solute carrier family 22 member 23)
- SLC2A3 (solute carrier family 2 member 3)
- SLK (STE20 like kinase)
- SNX3 (sorting nexin 3)
- SRRT (serrate, RNA effector molecule)
- ST3GAL1 (ST3 beta-galactoside alpha-2,3-sialyltransferase 1)
- STXBP5 (syntaxin binding protein 5)
- SYNE1 (spectrin repeat containing nuclear envelope protein 1)
- TAOK1 (TAO kinase 1)
- TMED7 (transmembrane p24 trafficking protein 7)
- TRRAP (transformation/transcription domain associated protein)
- VWA5B2 (von Willebrand factor A domain containing 5B2)
- WWTR1 (WW domain containing transcription regulator 1)
- ZBTB38 (zinc finger and BTB domain containing 38)
- ZCCHC3 (zinc finger CCHC-type containing 3)
- ZFP36L1 (ZFP36 like 1 zinc finger CCCH-type)
- ZNF44 (zinc finger protein 44)
